Protein: RPS20 (ribosomal protein S20)
Species: Homo sapiens
Database: PhosphoSitePlus regulatory sites
Protein type: Ribosomal; Translation
UniProt: P60866

Modified sites with a known effect (1):
- K8 ubiquitylation: MAFKDTGkTPVEPEV | process: translation, altered | note: translational read-through of poly(A) mRNA sequence (KAAA) 20, ZNF598 plays a role in this process | PMID 32324387
